rhto: Citrate cycle (TCA cycle)
Organism: Rhodotorula toruloides
33 reactions and 34 genes.

- citrate ⇌ cis-aconitate + H2O in the cytoplasm. citrate to cis-aconitate(3-), cytoplasmic (EC 4.2.1.3), encoded by RHTO_00539 or RHTO_08030. Included by getModelFromHomology
- cis-aconitate + H2O ⇌ isocitrate in the cytoplasm. cis-aconitate(3-) to isocitrate (EC 4.2.1.3), encoded by RHTO_00539 or RHTO_08030. Included by getModelFromHomology
- isocitrate + NADP(+) → 2-oxoglutarate + CO2 + NADPH in the cytoplasm. isocitrate dehydrogenase (NADP) (EC 1.1.1.42), encoded by RHTO_04315. Included by getModelFromHomology
- fumarate + H2O ⇌ (S)-malate in the cytoplasm. fumarase, cytoplasmic (EC 4.2.1.2), encoded by RHTO_05746. Included by getModelFromHomology
- (S)-malate + NAD ⇌ H+ + NADH + oxaloacetate in the cytoplasm. malate dehydrogenase, cytoplasmic (EC 1.1.1.37), encoded by RHTO_03745 or RHTO_04363. Included by getModelFromHomology
- ATP + oxaloacetate → ADP + CO2 + phosphoenolpyruvate in the cytoplasm. phosphoenolpyruvate carboxykinase (EC 4.1.1.49), encoded by RHTO_07480. Included by getModelFromHomology
- L-glycine + NAD + THF → 5,10-methylenetetrahydrofolate + ammonium + CO2 + NADH in the mitochondrion. glycine cleavage system (EC 1.4.4.2, 1.8.1.4, 2.1.2.10), encoded by RHTO_02808 and RHTO_01709 and RHTO_07893 and RHTO_06925. Included by getModelFromHomology
- isocitrate + NADP(+) → 2-oxoglutarate + CO2 + NADPH in the peroxisome. isocitrate dehydrogenase (NADP+), peroxisomal (EC 1.1.1.42), encoded by RHTO_04315. Included by getModelFromHomology
- ATP + CoA + itaconate ⇌ ADP + itaconyl-CoA + phosphate in the mitochondrion. itaconate-CoA ligase (ADP-forming) (EC 6.2.1.5), encoded by RHTO_05264 and RHTO_01205. Included by getModelFromHomology
- (S)-malate + NAD ⇌ H+ + NADH + oxaloacetate in the peroxisome. malate dehydrogenase, peroxisomal (EC 1.1.1.37), encoded by RHTO_03745 or RHTO_04363. Included by getModelFromHomology
- acetyl-CoA + H2O + oxaloacetate → citrate + CoA + H+ in the peroxisome. citrate synthase, peroxisomal (EC 2.3.3.16), encoded by RHTO_06406 or RHTO_06409. Included by getModelFromHomology
- ATP + bicarbonate + pyruvate → ADP + H+ + oxaloacetate + phosphate in the cytoplasm. pyruvate carboxylase (EC 6.4.1.1), encoded by RHTO_01350 or RHTO_01732 or RHTO_02628. Included by getModelFromHomology
- CoA + NAD + pyruvate → acetyl-CoA + CO2 + NADH in the mitochondrion. pyruvate dehydrogenase (EC 1.2.4.1, 1.8.1.4, 2.3.1.12), encoded by (RHTO_07250 and RHTO_01852 and RHTO_07893 and RHTO_01754 and RHTO_03543) or RHTO_03059. Included by getModelFromHomology
- acetyl-CoA + H2O + oxaloacetate → citrate + CoA + H+ in the mitochondrion. citrate synthase (EC 2.3.3.1), encoded by RHTO_06406 or RHTO_06409. Included by getModelFromHomology
- citrate ⇌ cis-aconitate + H2O in the mitochondrion. citrate to cis-aconitate(3-) (EC 4.2.1.3), encoded by RHTO_00539 or RHTO_08030. Included by getModelFromHomology
- cis-aconitate + H2O ⇌ isocitrate in the mitochondrion. cis-aconitate(3-) to isocitrate (EC 4.2.1.3), encoded by RHTO_00539 or RHTO_08030. Included by getModelFromHomology
- isocitrate + NAD → 2-oxoglutarate + CO2 + NADH in the mitochondrion. isocitrate dehydrogenase (NAD+) (EC 1.1.1.41), encoded by RHTO_01289 or RHTO_01290 or RHTO_06717. Included by getModelFromHomology
- 2-oxoglutarate + H+ + lipoamide → CO2 + S(8)-succinyldihydrolipoamide in the mitochondrion. oxoglutarate dehydrogenase (lipoamide) (EC 1.2.4.2, 1.8.1.4, 2.3.1.61), encoded by (RHTO_02312 and RHTO_07893 and RHTO_04225) or (RHTO_02312 and RHTO_07893 and RHTO_07860) or RHTO_07860. Included by getModelFromHomology
- CoA + S(8)-succinyldihydrolipoamide → dihydrolipoamide + succinyl-CoA in the mitochondrion. oxoglutarate dehydrogenase (dihydrolipoamide S-succinyltransferase) (EC 1.2.4.2, 1.8.1.4, 2.3.1.61), encoded by (RHTO_02312 and RHTO_07893 and RHTO_04225) or (RHTO_02312 and RHTO_07893 and RHTO_07860) or RHTO_07860. Included by getModelFromHomology
- dihydrolipoamide + NAD → H+ + lipoamide + NADH in the mitochondrion. glycine-cleavage complex (lipoamide) (EC 1.2.4.2, 1.4.4.2, 1.8.1.4, 2.1.2.10, 2.3.1.61), encoded by (RHTO_02312 and RHTO_07893 and RHTO_04225) or (RHTO_02312 and RHTO_07893 and RHTO_07860) or (RHTO_02808 and RHTO_01709 and RHTO_07893 and RHTO_06925) or RHTO_07860. Included by getModelFromHomology
- H+ + L-glycine + lipoamide → CO2 + S(8)-aminomethyldihydrolipoamide in the mitochondrion. glycine-cleavage complex (lipoamide) (EC 1.4.4.2, 1.8.1.4, 2.1.2.10), encoded by RHTO_02808 and RHTO_01709 and RHTO_07893 and RHTO_06925. Included by getModelFromHomology
- S(8)-aminomethyldihydrolipoamide + THF → 5,10-methylenetetrahydrofolate + ammonium + dihydrolipoamide in the mitochondrion. glycine-cleavage system (lipoamide) (EC 1.4.4.2, 1.8.1.4, 2.1.2.10), encoded by RHTO_02808 and RHTO_01709 and RHTO_07893 and RHTO_06925. Included by getModelFromHomology
- ADP + phosphate + succinyl-CoA → ATP + CoA + succinate in the mitochondrion. succinate-CoA ligase (ADP-forming) (EC 6.2.1.5), encoded by RHTO_05264 and RHTO_01205. Included by getModelFromHomology
- succinate + ubiquinone-6 ⇌ fumarate + ubiquinol-6 in the mitochondrion. succinate dehydrogenase (ubiquinone-6) (EC 1.3.5.1), encoded by RHTO_00723 and RHTO_05714 and RHTO_00534 and RHTO_06068. Included by getModelFromHomology
- fumarate + H2O ⇌ (S)-malate in the mitochondrion. fumarase (EC 4.2.1.2), encoded by RHTO_05746. Included by getModelFromHomology
- (S)-malate + NAD ⇌ H+ + NADH + oxaloacetate in the mitochondrion. malate dehydrogenase (EC 1.1.1.37), encoded by RHTO_03745 or RHTO_04363. Included by getModelFromHomology
- H2O + oxaloacetate + propionyl-CoA → 2-methylcitrate + CoA + H+ in the mitochondrion. 2-methylcitrate synthase (EC 2.3.3.1), encoded by RHTO_06406 or RHTO_06409. Included by getModelFromHomology
- isocitrate + NADP(+) → 2-oxoglutarate + CO2 + NADPH in the mitochondrion. isocitrate dehydrogenase (EC 1.1.1.42), encoded by RHTO_04315. Included by getModelFromHomology
- 5,10-methenyl-THF + H2O → 5-formyltetrahydrofolic acid + H+ in the mitochondrion. tetrahydrofolate aminomethyltransferase (EC 1.4.4.2, 1.8.1.4, 2.1.2.10), encoded by RHTO_02808 and RHTO_01709 and RHTO_07893 and RHTO_06925. Included by getModelFromHomology
- ATP + citrate + CoA → acetyl-CoA + ADP + oxaloacetate + phosphate in the cytoplasm. ATP-citrate lyase (EC 2.3.3.8), encoded by RHTO_03915 and RHTO_03915. Included by getModelFromHomology
- H+ + L-glycine + lipoylprotein → CO2 + S(8)-aminomethyldihydrolipoylprotein in the mitochondrion. glycine-cleavage complex (lipoylprotein) (EC 1.4.4.2, 1.8.1.4, 2.1.2.10), encoded by RHTO_02808 and RHTO_01709 and RHTO_07893 and RHTO_06925. Included by getModelFromHomology
- S(8)-aminomethyldihydrolipoylprotein + THF → 5,10-methylenetetrahydrofolate + ammonium + dihydrolipoylprotein in the mitochondrion. glycine-cleavage complex (lipoylprotein) (EC 1.4.4.2, 1.8.1.4, 2.1.2.10), encoded by RHTO_02808 and RHTO_01709 and RHTO_07893 and RHTO_06925. Included by getModelFromHomology
- dihydrolipoylprotein + NAD → H+ + lipoylprotein + NADH in the mitochondrion. glycine-cleavage complex (lipoylprotein) (EC 1.4.4.2, 1.8.1.4, 2.1.2.10), encoded by RHTO_02808 and RHTO_01709 and RHTO_07893 and RHTO_06925. Included by getModelFromHomology